# PDE4B-DISC1 complex

Organism: Homo sapiens
Source: CORUM
Cell line: SH-SY5Y cells
Purification: coimmunoprecipitation
Reference: PMID 16293762

DISC1 and PDE4B are interacting genetic factors in schizophrenia that regulate cAMP signaling (PMID: 16293762).

Subunits (2):
- PDE4B (phosphodiesterase 4B): 3',5'-cyclic-AMP phosphodiesterase 4B
- DISC1 (DISC1 scaffold protein): Disrupted in schizophrenia 1 protein

Functions: cAMP catabolic process; cAMP-mediated signaling
Disease: OMIM:181500 Schizophrenia, (PMID:17823207).
Drugs: SH-SY5Y cells were treated with forskolin plus the nonspecific phosphodiesterase inhibitor 3-isobutyl-1-methylxanthine (IBMX). This dramatically decreased the amount of DISC1 coprecipitating with PDE4B (PMID: 16293762). Amlexanox is recognized as a non-selective inhibitor of PDE4B (PMID: 38631990).
